Complex: ITGA9-ITGB1-SPP1 complex
Species: Homo sapiens
Database: CORUM
Synonyms: integrin complex
Functions: protein binding; cell adhesion
Purification: affinity chromatography technology
Reference: PMID 16005200

Subunits (3):
- SPP1 (secreted phosphoprotein 1): Osteopontin
- ITGB1 (integrin subunit beta 1): Integrin beta-1
- ITGA9 (integrin subunit alpha 9): Integrin alpha-9
